Data on one enzyme class from the literature (BRENDA)

Natural substrates and products:
- UDP-N-acetyl-alpha-D-galactosamine + N-acetyl-alpha-D-galactosaminyl-diphospho-ditrans,octacis-undecaprenol -> UDP + alpha-D-GalNAc-(1->3)-alpha-D-GalNAc-diphospho-ditrans,octacis-undecaprenol (biosynthesis of the O-polysaccharide is initiated with sequential assembly of repeating units on the cytoplasmic face of the inner membrane by glycosyltransferases WbnH, WbnJ, WbnK and WbnI); Escherichia coli, Escherichia coli O86:B7 [Woodward 2010]
- UDP-N-acetyl-alpha-D-galactosamine + N-acetyl-alpha-D-galactosaminyl-diphospho-ditrans,octacis-undecaprenol -> UDP + alpha-D-GalNAc-(1->3)-alpha-D-GalNAc-diphospho-ditrans,octacis-undecaprenol (the enzyme is involved in the O-repeating unit biosynthesis, the first committed step in lipopolysaccharide biosynthesis in a variety of gram-negative bacteria); Escherichia coli, Escherichia coli 86:H2 [Yi 2006]

Substrates and products:
- the natural substrate N-acetyl-alpha-D-galactosaminyl-diphospho-ditrans,octacis-undecaprenol is difficult to isolate from natural bacterial sources due to the low abundance. The highly hydrophobic feature of the 55-carbon undecaprenyl chain makes it hard to handle; Escherichia coli, Escherichia coli 86:H2 [Yi 2006]
- UDP-N-acetyl-alpha-D-galactosamine + N-acetyl-alpha-D-galactosaminyl-diphospho-(CH2)10-CH3 -> UDP + alpha-D-GalNAc-(1->3)-alpha-D-GalNAc-diphospho-(CH2)10-CH3 (95% of the activity with UDP-N-acetyl-D-galactosamine + D-GalNAc-alpha-diphospho-11-phenoxyundecanol); Escherichia coli, Escherichia coli 86:H2 [Yi 2006]
- UDP-N-acetyl-alpha-D-galactosamine + N-acetyl-alpha-D-galactosaminyl-diphospho-11-phenoxyundecanol -> UDP + alpha-D-GalNAc-(1->3)-alpha-D-GalNAc-diphospho-11-phenoxyundecanol (synthetic acceptor substrate. Diphosphate and hydrophobic lipid moiety are structural requirements for WbnH activity); Escherichia coli, Escherichia coli 86:H2 [Yi 2006]

Metals and ions:
- divalent metal cations are not required for enzyme catalysis; Escherichia coli [Yi 2006]

Function:
- physiological function (the enzyme is involved in the O-repeating unit biosynthesis, the first committed step in lipopolysaccharide biosynthesis in a variety of gram-negative bacteria); Escherichia coli [Yi 2006]

Localisation:
- inner membrane; Escherichia coli [Woodward 2010]

Subunits:
- x * 38000, SDS-PAGE; Escherichia coli [Yi 2006]
- x * 38148, calculated from sequence; Escherichia coli [Yi 2006]

Molecular weight:
- 38000 Da (x * 38000, SDS-PAGE); Escherichia coli [Yi 2006]
- 38148 Da (x * 38148, calculated from sequence); Escherichia coli [Yi 2006]

pH optimum:
- 7 (assay at); Escherichia coli [Woodward 2010]
- 7 (assay at,); Escherichia coli [Yi 2006]

Temperature optimum:
- 22 °C (assay at); Escherichia coli [Yi 2006, Woodward 2010]

pI:
- 6.4; Escherichia coli [Yi 2006]

Crystal structure:
- to 2.2 A resolution, and modeling of both the donor substrate UDP-GalNAC and the acceptor substrate analog 1-L-Ins-1-P into the structure. UDP-GalNAC primarily binds to the C-lobe (i.e. residues 167322) and is surrounded by four conserved residues (i.e., His109, Lys192, Glu256 and Glu264). The acceptor analog 1-L-Ins-1-P binds to the N-lobe, and the tail portion extends into the solvent region in the model; Escherichia coli [Li 2015]

Cloning:
- expression in Escherichia coli BL21(DE3); Escherichia coli [Yi 2006]

Enzyme: EC 2.4.1.306: UDP-GalNAc:alpha-D-GalNAc-diphosphoundecaprenol alpha-1,3-N-acetylgalactosaminyltransferase.
Synonyms: WbnH
BRENDA pathways: O-antigen biosynthesis
MetaCyc pathways: Escherichia coli serotype O:127 O antigen biosynthesis; Escherichia coli serotype O:86 O antigen biosynthesis
Protein:
- Escherichia coli, Escherichia coli 86:H2, Escherichia coli O86:H2 [Yi 2006, Li 2015]
- wbiN (Q5J7D6); Escherichia coli, Escherichia coli O86:B7 [Woodward 2010]
Names used:
- WbnH; Escherichia coli [Yi 2006, Woodward 2010]

References:
[Yi 2006] Yi, W.; Yao, Q.; Zhang, Y.; Motari, E.; Lin, S.; Wang, P.G. The wbnH gene of Escherichia coli O86:H2 encodes an alpha-1,3-N-acetylgalactosaminyl transferase involved in the O-repeating unit biosynthesis (2006), Biochem. Biophys. Res. Commun., 344, 631-639.
[Woodward 2010] Woodward, R.; Yi, W.; Li, L.; Zhao, G.; Eguchi, H.; Sridhar, P.R.; Guo, H.; Song, J.K.; Motari, E.; Cai, L.; Kelleher, P.; Liu, X.; Han, W.; Zhang, W.; Ding, Y.; Li, M.; Wang, P.G. In vitro bacterial polysaccharide biosynthesis: defining the functions of Wzy and Wzz (2010), Nat. Chem. Biol., 6, 418-423.
[Li 2015] Li, F.; Li, S.; Liu, X.; Yang, X.; Wang, P.; Shen, Y. The structure of WbnH in a near active state (2015), Protein Cell, 6, 615-618.